NR2C2AP: pathway-derived functional interactions
Reactome functional interaction network. Organism: Homo sapiens.

NR2C2AP is acted on by [activation] TGFB1, TGFB2, TGFBR2.
NR2C2AP is functionally linked, without direction, to [same complex, shared input] MED1, NCOR1, NCOR2.
NR2C2AP is functionally linked, without direction, to [same reaction] MAP2K6.